ModelSEED biochemistry: compounds

m7G5-pppRm-mRNAs (cpd28512): formula C17H24N5O20P4R2, charge -3; SMILES *OP(=O)([O-])O[C@H]1[C@@H](OC)[C@H](*)O[C@@H]1COP(=O)([O-])OP(=O)([O-])OP(=O)([O-])OC[C@H]1O[C@@H](n2c[n+](C)c3c(=O)[nH]c(N)nc32)[C@H](O)[C@@H]1O; MetaCyc m7G5-pppRm-mRNAs; reaction: S-Adenosyl-L-methionine + m7G5-pppR-mRNAs <=> S-Adenosyl-homocysteine + H+ + m7G5-pppRm-mRNAs (rxn17421)
mitochondrial-intermediate-protein (cpd28520): MetaCyc mitochondrial-intermediate-protein; reaction: mitochondrial-intermediate-protein <=> Octapeptides + mature-protein (rxn18151)
mitogen-act-protein-kinase-kinase-P (cpd28521): MetaCyc mitogen-act-protein-kinase-kinase-P; reaction: ATP + mitogen-activated-protein-kinase-kinase <=> ADP + mitogen-act-protein-kinase-kinase-P (rxn17689)
mitogen-activated-protein-kinase-kinase (cpd28522): MetaCyc mitogen-activated-protein-kinase-kinase; reaction: ATP + mitogen-activated-protein-kinase-kinase <=> ADP + mitogen-act-protein-kinase-kinase-P (rxn17689)
mu-Carrageenan (cpd28523): formula C24H36O33R2S4, charge -4; SMILES *O[C@H]1O[C@H](COS(=O)(=O)[O-])[C@H](O[C@@H]2O[C@H](CO)[C@H](OS(=O)(=O)[O-])[C@H](O[C@H]3O[C@H](COS(=O)(=O)[O-])[C@H](O[C@@H]4O[C@H](CO)[C@H](OS(=O)(=O)[O-])[C@H](O*)[C@H]4O)[C@H](O)[C@H]3O)[C@H]2O)[C@H](O)[C@H]1O; MetaCyc mu-Carrageenan; reaction: O2 + mu-Carrageenan <=> 2 Sulfate + 2 H+ + kappa-Carrageenan (rxn21399)
nu-Carrageenan (cpd28525): formula C24H34O39R2S6, charge -6; SMILES *O[C@H]1O[C@H](COS(=O)(=O)[O-])[C@H](O[C@@H]2O[C@H](CO)[C@H](OS(=O)(=O)[O-])[C@H](O[C@H]3O[C@H](COS(=O)(=O)[O-])[C@H](O[C@@H]4O[C@H](CO)[C@H](OS(=O)(=O)[O-])[C@H](O*)[C@H]4O)[C@H](O)[C@H]3OS(=O)(=O)[O-])[C@H]2O)[C@H](O)[C@H]1OS(=O)(=O)[O-]; MetaCyc nu-Carrageenan; reaction: nu-Carrageenan <=> 2 Sulfate + 2 H+ + iota-Carrageenan (rxn21398)
picornavirus-polyprotein (cpd28527): synonyms picornavirus polyprotein; MetaCyc picornavirus-polyprotein; reaction: H2O + picornavirus-polyprotein <=> Picornavirus-Polyprotein-Fragments (rxn18125)
poliovirus-polyprotein (cpd28529): synonyms poliovirus polyprotein; MetaCyc poliovirus-polyprotein; reaction: H2O + poliovirus-polyprotein <=> Poliovirus-Polyprotein-Fragments (rxn18124)
polysialic-acid (cpd28530): formula C44H64N4O33R2, charge -4; SMILES *O[C@H](CO)[C@@H](O)[C@@H]1O[C@@](O[C@H](CO)[C@@H](O)[C@@H]2O[C@@](O[C@H](CO)[C@@H](O)[C@@H]3O[C@@](O[C@H](CO)[C@@H](O)[C@@H]4O[C@@](O*)(C(=O)[O-])C[C@H](O)[C@H]4NC(C)=O)(C(=O)[O-])C[C@H](O)[C@H]3NC(C)=O)(C(=O)[O-])C[C@H](O)[C@H]2NC(C)=O)(C(=O)[O-])C[C@H](O)[C@H]1NC(C)=O; synonyms a polysialic acid; MetaCyc polysialic-acid; reaction: polysialic-acid <=> fragments-of-polysialic-acid (rxn17909)
pro-interleukin-1beta (cpd28532): synonyms pro-IL-1beta; MetaCyc pro-interleukin-1beta; reaction: H2O + pro-interleukin-1beta <=> Mature-1L-1beta (rxn18126)
pyruvatekinasephosphate (cpd28536): synonyms a phosphorylated pyruvate kinase; MetaCyc pyruvatekinasephosphate; reaction: H2O + pyruvatekinasephosphate <=> Phosphate + Pyruvate-Kinases (rxn20654)
synaptobrevin (cpd28541): MetaCyc synaptobrevin; reaction: H2O + synaptobrevin <=> Peptide-Group (rxn18154)
tRNA-Adenine-22 (cpd28543): formula C10H11N5O10P2R2, charge -2; SMILES *OP(=O)([O-])OC[C@H]1O[C@@H](n2cnc3c(N)ncnc32)[C@H](O)[C@@H]1OP(=O)([O-])O*; synonyms an adenine22 in tRNA; MetaCyc tRNA-Adenine-22; reaction: S-Adenosyl-L-methionine + tRNA-Adenine-22 <=> S-Adenosyl-homocysteine + tRNA-Containing-N1-MethylAdenine-22 (rxn22933)
tRNA-Adenine-58 (cpd28544): formula C10H11N5O10P2R2, charge -2; SMILES *OP(=O)([O-])OC[C@H]1O[C@@H](n2cnc3c(N)ncnc32)[C@H](O)[C@@H]1OP(=O)([O-])O*; synonyms an adenine58 in tRNA; MetaCyc tRNA-Adenine-58; reaction: S-Adenosyl-L-methionine + tRNA-Adenine-58 <=> S-Adenosyl-homocysteine + tRNA-Containing-N1-MethylAdenine-58 (rxn22929)
tRNA-Adenine-9 (cpd28545): formula C10H11N5O10P2R2, charge -2; SMILES *OP(=O)([O-])OC[C@H]1O[C@@H](n2cnc3c(N)ncnc32)[C@H](O)[C@@H]1OP(=O)([O-])O*; synonyms an adenine9  in tRNA; MetaCyc tRNA-Adenine-9; reaction: S-Adenosyl-L-methionine + tRNA-Adenine-9 <=> S-Adenosyl-homocysteine + tRNA-Containing-N1-MethylAdenine-9 (rxn22932)
tRNA-Arg-adenosine34 (cpd28546): formula C10H11N5O10P2R2, charge -2; SMILES *OP(=O)([O-])OC[C@H]1O[C@@H](n2cnc3c(N)ncnc32)[C@H](O)[C@@H]1OP(=O)([O-])O*; synonyms [tRNAArg2]-adenosine34; an adenosine34 in [tRNAArg2]; MetaCyc tRNA-Arg-adenosine34; reaction: H2O + H+ + tRNA-Arg-adenosine34 <=> NH3 + tRNA-Arg-inosine34 (rxn25976)
tRNA-Containing-N1-MethylAdenine-22 (cpd28550): formula C11H14N5O10P2R2, charge -1; SMILES *OP(=O)([O-])OC[C@H]1O[C@@H](n2cnc3c(=[NH2+])n(C)cnc32)[C@H](O)[C@@H]1OP(=O)([O-])O*; synonyms N1-methyladenine22 in tRNA; MetaCyc tRNA-Containing-N1-MethylAdenine-22; reaction: S-Adenosyl-L-methionine + tRNA-Adenine-22 <=> S-Adenosyl-homocysteine + tRNA-Containing-N1-MethylAdenine-22 (rxn22933)
tRNA-Containing-N1-MethylAdenine-58 (cpd28551): formula C11H14N5O10P2R2, charge -1; SMILES *OP(=O)([O-])OC[C@H]1O[C@@H](n2cnc3c(=[NH2+])n(C)cnc32)[C@H](O)[C@@H]1OP(=O)([O-])O*; synonyms an N1-methyladenine58 in tRNA; MetaCyc tRNA-Containing-N1-MethylAdenine-58; reaction: S-Adenosyl-L-methionine + tRNA-Adenine-58 <=> S-Adenosyl-homocysteine + tRNA-Containing-N1-MethylAdenine-58 (rxn22929)
tRNA-Containing-N1-MethylAdenine-9 (cpd28552): formula C11H14N5O10P2R2, charge -1; SMILES *OP(=O)([O-])OC[C@H]1O[C@@H](n2cnc3c(=[NH2+])n(C)cnc32)[C@H](O)[C@@H]1OP(=O)([O-])O*; synonyms N1-methyladenine9 in tRNA; MetaCyc tRNA-Containing-N1-MethylAdenine-9; reaction: S-Adenosyl-L-methionine + tRNA-Adenine-9 <=> S-Adenosyl-homocysteine + tRNA-Containing-N1-MethylAdenine-9 (rxn22932)
tRNA-Containing-N1-Methylguanine-37 (cpd28553): formula C11H13N5O11P2R2, charge -2; SMILES *OP(=O)([O-])OC[C@H]1O[C@@H](n2cnc3c(=O)n(C)c(N)nc32)[C@H](O)[C@@H]1OP(=O)([O-])O*; synonyms an N1-methylguanine37 in tRNA; MetaCyc tRNA-Containing-N1-Methylguanine-37; reaction: S-Adenosyl-L-methionine + Guanine37-in-tRNA <=> S-Adenosyl-homocysteine + H+ + tRNA-Containing-N1-Methylguanine-37 (rxn22921)
tRNA-Containing-N1-Methylguanine-9 (cpd28554): formula C11H13N5O11P2R2, charge -2; SMILES *OP(=O)([O-])OC[C@H]1O[C@@H](n2cnc3c(=O)n(C)c(N)nc32)[C@H](O)[C@@H]1OP(=O)([O-])O*; synonyms an N1-methylguanine9 in tRNA; MetaCyc tRNA-Containing-N1-Methylguanine-9; reaction: S-Adenosyl-L-methionine + Guanine9-in-tRNA <=> S-Adenosyl-homocysteine + H+ + tRNA-Containing-N1-Methylguanine-9 (rxn22922)
tRNA-Containing-N2-Methylguanine-6 (cpd28561): formula C11H13N5O11P2R2, charge -2; SMILES *OP(=O)([O-])OC[C@H]1O[C@@H](n2cnc3c(=O)[nH]c(NC)nc32)[C@H](O)[C@@H]1OP(=O)([O-])O*; synonyms an N2-methylguanine6 in tRNA; MetaCyc tRNA-Containing-N2-Methylguanine-6; reaction: S-Adenosyl-L-methionine + Guanine6-in-tRNA <=> S-Adenosyl-homocysteine + H+ + tRNA-Containing-N2-Methylguanine-6 (rxn23462)
tRNA-Containing-N7-Methylguanine-46 (cpd28564): formula C11H14N5O11P2R2, charge -1; SMILES *OP(=O)([O-])OC[C@H]1O[C@@H](n2c[n+](C)c3c(=O)[nH]c(N)nc32)[C@H](O)[C@@H]1OP(=O)([O-])O*; synonyms an N7-methylguanine46 in tRNA; MetaCyc tRNA-Containing-N7-Methylguanine-46; reaction: S-Adenosyl-L-methionine + Guanine46-in-tRNA <=> S-Adenosyl-homocysteine + tRNA-Containing-N7-Methylguanine-46 (rxn27389)
tRNA-Containing-Thionucleotide (cpd28565): MetaCyc tRNA-Containing-Thionucleotide; reaction: L-Cysteine + Activated-tRNA <=> L-Serine + tRNA-Containing-Thionucleotide (rxn27391)
tRNA-Ile2 (cpd28568): MetaCyc tRNA-Ile2; reaction: ATP + L-Lysine + tRNA-Ile2 <=> PPi + AMP + 2 H+ + Lysidine-tRNA-Ile2 (rxn23756)
tRNA-Introns (cpd28569): synonyms a tRNA intron with a 2',3'-cyclic phosphate and a 5'-hydroxyl terminus; MetaCyc tRNA-Introns; reaction: CPD0-2350 <=> Pre-tRNA-3-prime-half-molecules + Pre-tRNA-5-prime-half-molecules + tRNA-Introns (rxn17847)
tRNA-N1-methylpseudouridine-54 (cpd28570): formula C10H12N2O12P2R2, charge -2; SMILES *OP(=O)([O-])OC[C@H]1O[C@@H](c2cn(C)c(=O)[nH]c2=O)[C@H](O)[C@@H]1OP(=O)([O-])O*; synonyms a tRNA N1-methylpseudouridine54; a tRNA containing N1-methylpseudouridine at position 54; an N1-methylpseudouridine54 in tRNA; MetaCyc tRNA-N1-methylpseudouridine-54; reaction: S-Adenosyl-L-methionine + tRNA-pseudouridine-54 <=> S-Adenosyl-homocysteine + H+ + tRNA-N1-methylpseudouridine-54 (rxn23585)
tRNA-guanosine18 (cpd28575): formula C10H11N5O11P2R2, charge -2; SMILES *OP(=O)([O-])OC[C@H]1O[C@@H](n2cnc3c(=O)[nH]c(N)nc32)[C@H](O)[C@@H]1OP(=O)([O-])O*; synonyms a guanosine18 in tRNA; MetaCyc tRNA-guanosine18; reaction: S-Adenosyl-L-methionine + tRNA-guanosine18 <=> S-Adenosyl-homocysteine + H+ + 2-O-Methylguanosine18 (rxn17420)
tRNA-pseudouridine-31 (cpd28577): formula C9H10N2O12P2R2, charge -2; SMILES *OP(=O)([O-])OC[C@H]1O[C@@H](c2c[nH]c(=O)[nH]c2=O)[C@H](O)[C@@H]1OP(=O)([O-])O*; synonyms a pseudouridine31 in tRNA; a tRNA pseudouridine31; MetaCyc tRNA-pseudouridine-31; reaction: Uridine31-in-tRNA <=> tRNA-pseudouridine-31 (rxn22952)
tRNA-pseudouridine-38-39 (cpd28578): formula C9H10N2O12P2R2, charge -2; SMILES *OP(=O)([O-])OC[C@H]1O[C@@H](c2c[nH]c(=O)[nH]c2=O)[C@H](O)[C@@H]1OP(=O)([O-])O*; synonyms a pseudouridine38/39 in tRNA; a tRNA pseudouridine38/39; MetaCyc tRNA-pseudouridine-38-39; reaction: tRNA-uridine-38-39 <=> tRNA-pseudouridine-38-39 (rxn23133)
tRNA-pseudouridine-38-40 (cpd28579): formula C9H10N2O12P2R2, charge -2; SMILES *OP(=O)([O-])OC[C@H]1O[C@@H](c2c[nH]c(=O)[nH]c2=O)[C@H](O)[C@@H]1OP(=O)([O-])O*; synonyms a pseudouridine38-40 in tRNA; a tRNA pseudouridine38-40; MetaCyc tRNA-pseudouridine-38-40; reaction: tRNA-uridine-38-40 <=> tRNA-pseudouridine-38-40 (rxn27390)
tRNA-pseudouridine13 (cpd28581): formula C9H10N2O12P2R2, charge -2; SMILES *OP(=O)([O-])OC[C@H]1O[C@@H](c2c[nH]c(=O)[nH]c2=O)[C@H](O)[C@@H]1OP(=O)([O-])O*; synonyms a pseudouridine13 in tRNA; a tRNA pseudouridine13; MetaCyc tRNA-pseudouridine13; reaction: tRNA-uridine13 <=> tRNA-pseudouridine13 (rxn22181)
tRNA-pseudouridine55 (cpd28583): formula C9H10N2O12P2R2, charge -2; SMILES *OP(=O)([O-])OC[C@H]1O[C@@H](c2c[nH]c(=O)[nH]c2=O)[C@H](O)[C@@H]1OP(=O)([O-])O*; synonyms a pseudouridine55 in tRNA; MetaCyc tRNA-pseudouridine55; reaction: tRNA-uridine55 <=> tRNA-pseudouridine55 (rxn22179)
tRNA-pseudouridine65 (cpd28584): formula C9H10N2O12P2R2, charge -2; SMILES *OP(=O)([O-])OC[C@H]1O[C@@H](c2c[nH]c(=O)[nH]c2=O)[C@H](O)[C@@H]1OP(=O)([O-])O*; synonyms a pseudouridine65 in tRNA; MetaCyc tRNA-pseudouridine65; reaction: tRNA-uridine65 <=> tRNA-pseudouridine65 (rxn22180)
tRNA-uridine-38-39 (cpd28585): formula C9H10N2O12P2R2, charge -2; SMILES *OP(=O)([O-])OC[C@H]1O[C@@H](n2ccc(=O)[nH]c2=O)[C@H](O)[C@@H]1OP(=O)([O-])O*; synonyms a uridine38/39 in tRNA; MetaCyc tRNA-uridine-38-39; reaction: tRNA-uridine-38-39 <=> tRNA-pseudouridine-38-39 (rxn23133)
tRNA-uridine-38-40 (cpd28586): formula C9H10N2O12P2R2, charge -2; SMILES *OP(=O)([O-])OC[C@H]1O[C@@H](n2ccc(=O)[nH]c2=O)[C@H](O)[C@@H]1OP(=O)([O-])O*; synonyms a tRNA uridine38-40; a uridine38-40 in tRNA; MetaCyc tRNA-uridine-38-40; reaction: tRNA-uridine-38-40 <=> tRNA-pseudouridine-38-40 (rxn27390)
tRNA-uridine13 (cpd28587): formula C9H10N2O12P2R2, charge -2; SMILES *OP(=O)([O-])OC[C@H]1O[C@@H](n2ccc(=O)[nH]c2=O)[C@H](O)[C@@H]1OP(=O)([O-])O*; synonyms a tRNA uridine13; a uridine13 in tRNA; MetaCyc tRNA-uridine13; reaction: tRNA-uridine13 <=> tRNA-pseudouridine13 (rxn22181)
tRNA-uridine32 (cpd28588): formula C9H10N2O12P2R2, charge -2; SMILES *OP(=O)([O-])OC[C@H]1O[C@@H](n2ccc(=O)[nH]c2=O)[C@H](O)[C@@H]1OP(=O)([O-])O*; MetaCyc tRNA-uridine32; reaction: tRNA-uridine32 <=> tRNA-pseudouridine32 (rxn22182)
tRNA-uridine55 (cpd28590): formula C9H10N2O12P2R2, charge -2; SMILES *OP(=O)([O-])OC[C@H]1O[C@@H](n2ccc(=O)[nH]c2=O)[C@H](O)[C@@H]1OP(=O)([O-])O*; synonyms a tRNA uridine55; a uridine55 in tRNA; MetaCyc tRNA-uridine55; reaction: tRNA-uridine55 <=> tRNA-pseudouridine55 (rxn22179)
tRNA-uridine65 (cpd28591): formula C9H10N2O12P2R2, charge -2; SMILES *OP(=O)([O-])OC[C@H]1O[C@@H](n2ccc(=O)[nH]c2=O)[C@H](O)[C@@H]1OP(=O)([O-])O*; synonyms a tRNA uridine65; a uridine65 in tRNA; MetaCyc tRNA-uridine65; reaction: tRNA-uridine65 <=> tRNA-pseudouridine65 (rxn22180)